Glycolytic enzyme GAPDH promotes peroxide stress signaling through multistep phosphorelay to a MAPK cascade
Glycolytic enzyme GAPDH promotes peroxide stress signaling through multistep phosphorelay to a MAPK cascade. Susumu Morigasaki, et al. Mol Cell. ;30(1):108-113. PMC2374695, F1

See text for details.

Possible Homo sapiens genes, matched automatically to the figure's text: MAPK13, MAP2K5, IGF2R, MAPK8, MAPK1, MAPK3, MAP2K3, MAPK12, MAPK9, NAA30, MAP2K4, MAP2K7, MAPK14, MAPK10, MAPK11, MAP2K6
